MNXR176090: [chondroitin sulfate]-D-glucuronyl 2-Osulfotransferase

Reaction: adenosine 3',5'-bisphosphate (MNXM1103458) + Chondroitin-sulfate-GlcA2S (MNXM739605) = 3'-phosphoadenylyl sulfate (MNXM1104555) + Chondroitin-D-glucuronates (MNXM738277)
Not balanced or not checked.
Compounds:
- adenosine 3',5'-bisphosphate (MNXM1103458; chebi:58343), C10H11N5O10P2, charge -4, SMILES NC1=NC=NC2=C1N=CN2[C@@H]1O[C@H](COP(=O)([O-])[O-])[C@@H](OP(=O)([O-])[O-])[C@H]1O
- Chondroitin-sulfate-GlcA2S (MNXM739605; seedM:cpd26721), C54H78N3O50S2*3, charge -4, SMILES [*][NH2+][C@@H](CO[C@@H]1OC[C@@H](O[C@@H]2O[C@H](CO)[C@H](O)[C@H](O[C@@H]3O[C@H](CO)[C@H](O)[C@H](O[C@@H]4O[C@H](C(=O)[O-])[C@@H](O[C@@H]5O[C@H](CO)[C@H](O)[C@H](O[C@@H]6O[C@H](C(=O)[O-])[C@@H](O[C@@H]7O[C@H](CO)[C@H](O)[C@H](OC8O[C@H](C(=O)[O-])[C@@H](O[*])[C@H](O)[C@H]8OS(=O)(=O)[O-])[C@H]7NC(C)=O)[C@H](O)[C@H]6OS(=O)(=O)[O-])[C@H]5NC(C)=O)[C@H](O)[C@H]4O)[C@H]3O)[C@H]2O)[C@H](O)[C@H]1O)C([*])=O
- 3'-phosphoadenylyl sulfate (MNXM1104555; chebi:58339), C10H11N5O13P2S, charge -4, SMILES NC1=NC=NC2=C1N=CN2[C@@H]1O[C@H](COP(=O)([O-])OS(=O)(=O)[O-])[C@@H](OP(=O)([O-])[O-])[C@H]1O
- Chondroitin-D-glucuronates (MNXM738277; seedM:cpd26716), C6H7O7*2, charge -1, SMILES [*]O[C@@H]1O[C@H](C(=O)[O-])[C@@H](O[*])[C@H](O)[C@H]1O
EC numbers: 2.8.2.-

The same reaction in each source database:
- ModelSEED rxn21947 ([chondroitin sulfate]-D-glucuronyl 2-Osulfotransferase; RXN-11560.c): 3-phosphoadenylylsulfate + Chondroitin-D-glucuronates = Adenosine 3-5-bisphosphate + H+ + Chondroitin-sulfate-GlcA2S
